53 reactions in ModelSEED biochemistry, ordered through shared intermediates.

1. UDP + Flavosativaside => UDP-glucose + H+ + Vitexin
  UDPglucose:vitexin 2''-O-beta-D-glucosyltransferase, rxn02544; EC 2.4.1.105
2. Vitexin => Vitexin 2''-rhamnoside
  R06823, rxn04638
3. S-Adenosyl-L-methionine + Vitexin 2''-rhamnoside <=> S-Adenosyl-homocysteine + Isoswertisin 2''-rhamnoside
  S-adenosyl-L-methionine:vitexin-2''-O-beta-L-rhamnoside 7-O-methyltransferase, rxn04639; EC 2.1.1.153
4. S-Adenosyl-L-methionine + Apigenin <=> S-Adenosyl-homocysteine + H+ + Acacetin
  S-Adenosyl-L-methionine:5,7,4'-trihydroxyflavone 4'-O-methyltransferase, rxn02548; EC 2.1.1.75
5. UDP-glucose + Apigenin => UDP + H+ + Cosmetin
  UDPglucose:5,7,3',4'-tetrahydroxyflavone 7-O-beta-D-glucosyltransferase, rxn02551; EC 2.4.1.81; dG'0 -17.6 +/- 0.5 kcal/mol (eQuilibrator)
6. UDP-apiose + Cosmetin <=> UDP + Apiin
  UDP-apiose:apigenin 7-O-beta-D-glucoside 2''-O-beta-D-apiofuranosyltransferase, rxn03120; EC 2.4.2.25
7. Malonyl-CoA + Apiin => CoA + H+ + Malonylapiin
  malonyl-CoA:flavone-7-O-beta-D-glucoside 6''-O-malonyltransferase, rxn03165; EC 2.3.1.115
8. NADPH + O2 + H+ + Apigenin => H2O + NADP + Luteolin
  flavonoid,NADPH:oxygen oxidoreductase (3'-hydroxylating), rxn04392; EC 1.14.13.21
9. S-Adenosyl-L-methionine + Luteolin <=> S-Adenosyl-homocysteine + H+ + Chrysoeriol
  S-Adenosyl-L-methionine:5,7,3',4'-tetrahydroxyflavone 3'-O-methyltransferase, rxn02561; EC 2.1.1.42
10. Apigenin => Vitexin
  R06822, rxn04637
11. Apigenin => Isovitexin
  R06825, rxn04640
12. UDP-glucose + Isovitexin <=> UDP + H+ + Isovitexin 2''-O-beta-D-glucoside
  UDPglucose:isovitexin 2''-O-beta-D-glucosyltransferase, rxn02616; EC 2.4.1.106; dG'0 -1.4 +/- 0.6 kcal/mol (eQuilibrator)
13. UDP-L-rhamnose + Kaempferol <=> UDP + H+ + Afzelin
  UDP-L-rhamnose:kaempferol 3-O-rhamnosyltransferase, rxn16643; EC 2.4.1.-; dG'0 -19.1 +/- 0.4 kcal/mol (eQuilibrator)
14. UDP-glucose + Kaempferol => UDP + H+ + Kaempferol 3-O-glucoside
  RXN1F-461.e.maizeexp.CPD-12575, rxn38541; EC 2.4.1.91; dG'0 -18.3 +/- 0.5 kcal/mol (eQuilibrator)
15. UDP-glucose + Kaempferol 3-O-glucoside <=> UDP + H+ + Sophoraflavonoloside
  UDP-glucose:flavonol-3-O-glucoside 2''-O-beta-D-glucosyltransferase, rxn04619; EC 2.4.1.239; dG'0 -1.4 +/- 0.6 kcal/mol (eQuilibrator)
16. UDP-glucose + Sophoraflavonoloside <=> UDP + H+ + Kaempferol 3-sophorotrioside
  UDP-glucose:flavonol-3-O-beta-D-glucosyl-(1->2)-beta-D-glucoside 2'''-O-beta-D-glucosyltransferase, rxn04620; EC 2.4.1.240; dG'0 -1.4 +/- 0.6 kcal/mol (eQuilibrator)
17. 4-Coumaroyl-CoA + Kaempferol 3-sophorotrioside <=> CoA + Kaempferol 3-O-[6-(4-coumaroyl)-beta-D-glucosyl-(1->2)-beta-D-glucosyl-(1->2)- beta-D-glucoside]
  4-coumaroyl-CoA:flavonol-3-O-[beta-D-glucosyl-(1->2)-beta-D-glucosyl-(1->2)-beta-D-glucoside] 6'''-O-4-coumaroyltransferase, rxn04621; EC 2.3.1.173; dG'0 -1.4 +/- 0.6 kcal/mol (eQuilibrator)
18. NADPH + O2 + 2 H+ + Kaempferol => H2O + NADP + Quercetin
  kaempferol,NADPH:oxygen oxidoreductase (3'-hydroxylating), rxn39731
19. S-Adenosyl-L-methionine + Quercetin <=> S-Adenosyl-homocysteine + H+ + 3-O-Methylquercetin
  S-Adenosyl-L-methionine:3,5,7,3',4'-pentahydroxyfavone 3-O-methyltransferase, rxn01556; EC 2.1.1.76
20. S-Adenosyl-L-methionine + 3-O-Methylquercetin <=> S-Adenosyl-homocysteine + H+ + 3,7-Di-O-methylquercetin
  S-Adenosyl-L-methionine:3',4',5,7-tetrahydroxy-3-methoxyflavone 7-O-methyltransferase, rxn03633; EC 2.1.1.82
21. S-Adenosyl-L-methionine + 3,7-Di-O-methylquercetin <=> S-Adenosyl-homocysteine + H+ + 3,7,4'-Tri-O-methylquercetin
  S-Adenosyl-L-methionine:3',4',5-trihydroxy-3,7-dimethoxyflavone 4'-O-methyltransferase, rxn02472; EC 2.1.1.83
22. S-Adenosyl-L-methionine + Kaempferol <=> S-Adenosyl-homocysteine + H+ + Kaempferide
  S-adenosyl-L-methionine:kaempferol 4'-O-methyltransferase, rxn39774; EC 2.1.1.155
23. UDP-galactose + Kaempferol => UDP + H+ + Trifolin
  UDP-alpha-D-galactose:kaempferol 3-O-beta-D-galactosyltransferase, rxn39775; dG'0 -17.8 +/- 0.6 kcal/mol (eQuilibrator)
24. UDP-glucose + Trifolin <=> UDP + H+ + Kaempferol 3-O-beta-D-glucosylgalactoside
  R08128, rxn11514; dG'0 -1.4 +/- 0.6 kcal/mol (eQuilibrator)
25. UDP-glucose + Quercetin => UDP + 2 H+ + Isotrifoliin
  UDPglucose:flavonol 3-O-D-glucosyltransferase, rxn01557; EC 2.4.1.91
26. UDP-L-rhamnose + Isotrifoliin <=> UDP + H+ + Rutin
  UDP-L-rhamnose:flavonol-3-O-D-glucoside L-rhamnosyltransferase, rxn03351; EC 2.4.1.159; dG'0 -5.3 +/- 0.6 kcal/mol (eQuilibrator)
27. UDP-xylose + Rutin <=> UDP + H+ + Quercetin 3-(2G-xylosylrutinoside)
  UDP-D-xylose:flavonol-3-O-glycoside 2''-O-beta-D-xylosyltransferase, rxn04626; EC 2.4.2.35; dG'0 -2.3 +/- 0.5 kcal/mol (eQuilibrator)
28. Adenosine 3-5-bisphosphate + 2 H+ + Quercetin 3-sulfate => 3-phosphoadenylylsulfate + Quercetin
  3'-Phosphoadenylylsulfate:quercetin 3-sulfotransferase, rxn01558; EC 2.8.2.25
29. 3-phosphoadenylylsulfate + Quercetin 3,3'-bissulfate => Adenosine 3-5-bisphosphate + 2 H+ + Quercetin 3,3',7-trissulfate
  3'-Phosphoadenylylsulfate:quercetin-3,3'-bissulfate 7-sulfotransferase, rxn02354; EC 2.8.2.28
30. Adenosine 3-5-bisphosphate + Quercetin 3,3'-bissulfate => 3-phosphoadenylylsulfate + Quercetin 3-sulfate
  3'-Phosphoadenylylsulfate:quercetin-3-sulfate 3'-sulfotransferase, rxn01907; EC 2.8.2.26
31. 3-phosphoadenylylsulfate + Quercetin 3,4'-bissulfate => Adenosine 3-5-bisphosphate + H+ + Quercetin 3,4',7-trissulfate
  3'-phosphoadenylyl-sulfate:quercetin-3,3'-bissulfate 7-sulfotransferase, rxn04624; EC 2.8.2.28
32. Adenosine 3-5-bisphosphate + H+ + Quercetin 3,4'-bissulfate => 3-phosphoadenylylsulfate + Quercetin 3-sulfate
  3'-Phosphoadenylylsulfate:quercetin-3-sulfate 4'-sulfotransferase, rxn01908; EC 2.8.2.27
33. UDP-glucose + Luteolin <=> UDP + Luteolin 7-O-glucoside
  UDPglucose:5,7,3',4'-tetrahydroxyflavone 7-O-beta-D-glucosyltransferase, rxn02562; EC 2.4.1.81
34. UDP-L-rhamnose + Luteolin 7-O-glucoside => UDP + 2 H+ + Scolymoside
  UDP-L-rhamnose:luteolin-7-O-beta-D-glucoside 2''-O-alpha-L-rhamnosyltransferase, rxn04644; EC 2.4.1.236
35. UDPglucuronate + Luteolin <=> UDP + Luteolin 7-O-glucuronide
  UDPglucuronate:luteolin 7-O-glucuronosyltransferase, rxn02563; EC 2.4.1.189
36. UDPglucuronate + Luteolin 7-O-glucuronide <=> UDP + H+ + Luteolin 7-O-beta-D-diglucuronide
  UDP-glucuronate:luteolin-7-O-beta-D-glucuronide 2''-O-glucuronosyltransferase, rxn04642; EC 2.4.1.190
37. UDPglucuronate + Luteolin 7-O-beta-D-diglucuronide => UDP + H+ + Luteolin 7-O-[beta-D-glucuronosyl-(1->2)-beta-D-glucuronide]-4'-O-beta-D- glucuronide
  UDP-glucuronate:luteolin-7-O-beta-D-diglucuronide 4'-O-glucuronosyltransferase, rxn04643; EC 2.4.1.191; dG'0 -17.4 +/- 0.5 kcal/mol (eQuilibrator)
38. NADPH + O2 + 2 H+ + Luteolin => H2O + NADP + Quercetin
  flavonoid,NADPH:oxygen oxidoreductase (3'-hydroxylating), rxn04393; EC 1.14.13.21
39. Quercetin + UDP-L-rhamnose => UDP + 2 H+ + Quercitrin
  UDP-L-rhamnose:quercetin 3-O-rhamnosyltransferase, rxn16644; EC 2.4.1.-
40. UDP-glucose + Quercitrin <=> UDP + Quercetin 3-O-rhamnoside 7-O-glucoside
  UDP-glucose:quercitrin 7-O-glucosyltransferase, rxn16645; EC 2.4.1.-
41. UDP-glucose + Luteolin => UDP + H+ + Kaempferol 3-O-glucoside
  UDPglucose:flavonol 3-O-D-glucosyltransferase, rxn04463; EC 2.4.1.91; dG'0 -17.7 +/- 0.5 kcal/mol (eQuilibrator)
42. Malonyl-CoA + Isotrifoliin <=> CoA + Quercetin 3-O-malonylglucoside
  malonyl-CoA:flavonol-3-O-beta-D-glucoside 6''-O-malonyltransferase, rxn04612; EC 2.3.1.116; dG'0 -1.6 +/- 0.6 kcal/mol (eQuilibrator)
43. S-Adenosyl-L-methionine + Luteolin <=> S-Adenosyl-homocysteine + H+ + Kaempferide
  S-adenosyl-L-methionine:kaempferol 4'-O-methyltransferase, rxn04622; EC 2.1.1.155
44. UDP-galactose + Luteolin => UDP + H+ + Trifolin
  UDP-galactose:kaempferol 3-O-beta-D-galactosyltransferase, rxn04623; EC 2.4.1.234; dG'0 -17.2 +/- 0.6 kcal/mol (eQuilibrator)
45. UDP-glucose + Isotrifoliin <=> UDP + H+ + QUOSP
  UDP-glucose:flavonol-3-O-glucoside 2''-O-beta-D-glucosyltransferase, rxn04627; EC 2.4.1.239; dG'0 -3.0 +/- 0.6 kcal/mol (eQuilibrator)
46. UDP-glucose + QUOSP <=> UDP + H+ + Quercetin 3-sophorotrioside
  UDP-glucose:flavonol-3-O-beta-D-glucosyl-(1->2)-beta-D-glucoside 2'''-O-beta-D-glucosyltransferase, rxn04628; EC 2.4.1.240; dG'0 -1.4 +/- 0.6 kcal/mol (eQuilibrator)
47. UDP-xylose + Isotrifoliin <=> UDP + H+ + Quercetin 3-O-[beta-D-xylosyl-(1->2)-beta-D-glucoside]
  UDP-D-xylose:flavonol-3-O-glycoside 2''-O-beta-D-xylosyltransferase, rxn04629; EC 2.4.2.35; dG'0 -3.9 +/- 0.6 kcal/mol (eQuilibrator)
48. S-Adenosyl-L-methionine + Myricetin <=> S-Adenosyl-homocysteine + Laricitrin
  S-adenosyl-L-methionine:myricetin O-methyltransferase, rxn04630; EC 2.1.1.149, 2.1.1.267
49. S-Adenosyl-L-methionine + Laricitrin <=> S-Adenosyl-homocysteine + H+ + Syringetin
  S-adenosyl-L-methionine:myricetin O-methyltransferase, rxn04631; EC 2.1.1.149
50. UDP-L-rhamnose + Cosmetin <=> UDP + H+ + Rhoifolin
  UDP-L-rhamnose:apigenin 7-O-beta-D-glucoside 2''-O-beta-L-rhamnosyltransferase, rxn04641; EC 2.4.1.236; dG'0 -2.7 +/- 0.5 kcal/mol (eQuilibrator)
51. Glucuronate + Luteolin 7-O-beta-D-diglucuronide => H2O + Luteolin 7-O-[beta-D-glucuronosyl-(1->2)-beta-D-glucuronide]-4'-O-beta-D- glucuronide
  beta-D-glucuronoside glucuronosohydrolase, rxn11513; EC 3.2.1.31; dG'0 -13.8 +/- 0.5 kcal/mol (eQuilibrator)
52. beta-D-Glucuronic acid + Luteolin 7-O-beta-D-diglucuronide => H2O + Luteolin 7-O-[beta-D-glucuronosyl-(1->2)-beta-D-glucuronide]-4'-O-beta-D- glucuronide
  beta-D-glucuronoside glucuronosohydrolase, rxn15725; EC 3.2.1.31; dG'0 -13.7 +/- 0.4 kcal/mol (eQuilibrator)
53. NADPH + O2 + Quercetin => H2O + NADP + Myricetin
  quercetin,NADPH:oxygen oxidoreductase, rxn40107

Name of this KEGG pathway: Flavone and flavonol biosynthesis